Organism: Homo sapiens

Regulation collected from pathway and interaction resources:
HNF4A (Hepatocyte nuclear factor 4-alpha) acts on [this gene product] [SPIKE; PMID 16540586]
VDR (Vitamin D3 receptor) activates [this gene product] [SPIKE; PMID 11991950]
Signalling regulators without a cited paper, each inhibits [this gene product]: CYP2B6, CYP2D6 [Wang]
NR1I2 (Nuclear receptor subfamily 1 group I member 2) induces transcription of [this gene product] [ARACNe-GTEx, ExTRI, GEREDB, NTNU.Curated, TRRUST, DoRothEA confidence D; PMID 14600250, 15919766, 16749864, 18096673, 19702536, 20167002, 20371638, 21292004, 24960263]
NR1I3 (Nuclear receptor subfamily 1 group I member 3) induces transcription of [this gene product] [ExTRI, GEREDB, NTNU.Curated, TRRUST, DoRothEA confidence D; PMID 11679585, 12181452, 15919766, 16749864, 18552123, 19702536, 20167002, 20371638, 24960263]
HNF4A (Hepatocyte nuclear factor 4-alpha) induces transcription of [this gene product] [ARACNe-GTEx, DoRothEA-A, ExTRI, HTRI, HTRIdb, JASPAR, NTNU.Curated, PAZAR, TRRUST, DoRothEA confidence A; PMID 15919766, 16540586, 16882880, 18552123, 20086032, 21292004, 24960263, 7794915]
NR3C1 (Glucocorticoid receptor) induces transcription of [this gene product] [ExTRI, NTNU.Curated; PMID 11679585, 17572486, 19702536, 24960263]
ESR1 (Estrogen receptor) induces transcription of [this gene product] [ExTRI, NTNU.Curated; PMID 21493749, 24960263]
PPARA (Peroxisome proliferator-activated receptor alpha) represses transcription of [this gene product] [ExTRI, GEREDB, NTNU.Curated, TRRUST, DoRothEA confidence D; PMID 17405874, 20178979]
CEBPA (CCAAT/enhancer-binding protein alpha) induces transcription of [this gene product] [ExTRI, NTNU.Curated, PAZAR, DoRothEA confidence D; PMID 19702536]
GATA2 (Endothelial transcription factor GATA-2) induces transcription of [this gene product] [Pavlidis2021; PMID 19995889]
GATA4 (Transcription factor GATA-4) induces transcription of [this gene product] [ExTRI, Pavlidis2021; PMID 19995889]
HNF1A (Hepatocyte nuclear factor 1-alpha) induces transcription of [this gene product] [ExTRI, NTNU.Curated; PMID 8060996]
NCOA6 (Nuclear receptor coactivator 6) induces transcription of [this gene product] [TRRUST; PMID 21292004]
PPARGC1A (Peroxisome proliferator-activated receptor gamma coactivator 1-alpha) induces transcription of [this gene product] [TRRUST; PMID 16882880]
RORC (Nuclear receptor ROR-gamma) induces transcription of [this gene product] [ExTRI, NTNU.Curated; PMID 19164466]
Transcription factors without a cited paper, each regulates transcription of [this gene product]: FOXA3 [TFe, DoRothEA confidence A]
hsa-miR-128a targets the mRNA of [this gene product] [miRTarBase; PMID 25704921]
hsa-miR-130b-3p targets the mRNA of [this gene product] [miRTarBase; PMID 25802328]
Small molecules without a cited paper, each acts on [this gene product]: 123631, 126941, 135398738, 216239, 2179, 2478, 2578, 2733526, 31703, 3397, 36462, 444795, 448537, 4493, 5743, 5746, 5865, 6253, 657181, 667490, 67462786 [CancerDrugsDB]
Binding partners, no direction known: POR [BioGRID, HINT, HPRD; PMID 19448135, 9398194]

Intercellular roles and location: intracellular, receptor, transmembrane

Target: CYP2C9
Identifier: P11712
Protein name: Cytochrome P450 2C9